# ATP synthase protein 8 (gene ATP8, UniProt B1P0L6, BMDBP00757)

Organism: Bos taurus
Type: enzyme
General function: Involved in hydrogen ion transmembrane transporter acti
Specific function: Mitochondrial membrane ATP synthase (F(1)F(0) ATP synthase or Complex V) produces ATP from ADP in the presence of a proton gradient across the membrane which is generated by electron transport complexes of the respiratory chain. F-type ATPases consist of two structural domains, F(1) - containing the extramembraneous catalytic core and F(0) - containing the membrane proton channel, linked together by a central stalk and a peripheral stalk. During catalysis, ATP synthesis in the catalytic domain of F(1) is coupled via a rotary mechanism of the central stalk subunits to proton translocation. Part of the complex F(0) domain. Minor subunit located with subunit a in the membrane.

## Associated metabolites
Hydrogen